MNXR202053: reaction in the MetaNetX namespace

Reaction: S-adenosyl-L-homocysteine + H(+) + taxifolin 4'-methyl ether = S-adenosyl-L-methionine + taxifolin
Mass and charge balanced.
Compounds:
- S-adenosyl-L-homocysteine (MNXM1102167; chebi:57856), C14H20N6O5S, charge 0, SMILES NC1=NC=NC2=C1N=CN2[C@@H]1O[C@H](CSCC[C@H]([NH3+])C(=O)[O-])[C@@H](O)[C@H]1O
- H(+) (MNXM1; mnx:PROTON), H, charge 1, SMILES [H+]
- taxifolin 4'-methyl ether (MNXM740735; chebi:193113), C16H14O7, charge 0, SMILES COC1=CC=C(C2OC3=CC(O)=CC(O)=C3C(=O)C2O)C=C1O
- S-adenosyl-L-methionine (MNXM1363767; chebi:59789), C15H23N6O5S, charge 1, SMILES C[S+](CC[C@H]([NH3+])C(=O)[O-])C[C@H]1O[C@@H](N2C=NC3=C2N=CN=C3N)[C@H](O)[C@@H]1O
- taxifolin (MNXM1370061; metacycM:Dihydroquercetins), C15H12O7, charge 0, SMILES O=C1C2=C(C=C(O)C=C2O)OC(C2=CC=C(O)C(O)=C2)[C@H]1O

The same reaction in each source database:
- Rhea 74183: taxifolin + S-adenosyl-L-methionine = taxifolin 4'-methyl ether + S-adenosyl-L-homocysteine + H(+)
